Relations of Homo sapiens CNTNAP3 in Comparative Toxicogenomics Database, through Pathway Commons
This database curates links between chemicals and genes. Its gene-to-gene pairs are inferred by rule, often only because both genes are linked to the same chemical, so the cited papers may not show a direct effect.

CNTNAP3 has its expression controlled by NOG [PMID 27188386].
CNTNAP3 is affected by 17beta-estradiol [PMID 20660070, 25878060]; N(alpha)-methyl-L-tryptophan [PMID 31054353]; S-(1,2-dichlorovinyl)-L-cysteine [PMID 35811015]; bis(2-ethylhexyl) phthalate [PMID 31163220]; butanal [PMID 26079696]; copper(II) sulfate [PMID 19549813]; dorsomorphin [PMID 27188386]; ethylbenzene [PMID 33438815]; ethylparaben [PMID 37690743]; mercury dibromide [PMID 26272509, 27188386]; methylmercury chloride [PMID 28001369]; nickel sulfate [PMID 22714537]; p-chloromercuribenzoic acid [PMID 26272509, 27188386]; pentanal [PMID 26079696]; phenylmercury acetate [PMID 26272509, 27188386]; picene [PMID 32251684]; progesterone [PMID 20660070]; silicon dioxide [PMID 25895662]; sulforaphane [PMID 31838189]; toluene [PMID 33438815]; trichostatin A [PMID 24935251, 26272509, 27188386]; triclosan [PMID 30510588]; valproic acid [PMID 23179753, 24383497, 24935251, 26272509, 27188386, 28001369]; xylene [PMID 33438815].